D-ribose degradation in Vibrio parahaemolyticus serotype O3:K6 (strain RIMD 2210633)

Class: Carbohydrate metabolism

Sub-pathway: D-ribose 5-phosphate from beta-D-ribopyranose
Step 1 of 2: D-ribose pyranase, gene rbsD (VPA1087), UniProt Q87H78, EC 5.4.99.62
  beta-D-ribopyranose = beta-D-ribofuranose [RHEA:25432]
  Location: Cytoplasm
  Function: Catalyzes the interconversion of beta-pyran and beta-furan forms of D-ribose.
  Evidence for the pathway: by sequence model
